The effect of the IR on the expression of the IGF-1Ec isoform
IL-6 is associated to IGF-1Ec upregulation and Ec peptide secretion, from prostate tumors. A. Armakolas, et al. Mol Med. 2018;24:6. PMC6016866, F5

The effect of the IR on the expression of the IGF-1Ec isoform. GH binding to GHR leads to IGF-1Ea upregulation through JAK2/STA5 pathway. In a similar manner, IL-6 is initially produced by the cells of the immune system attacking prostate tumor. Binding of IL-6 on IL-6R leads to the upregulation of the IGF-1Ec isoform and to the secretion of PEc as well as to IL-6 secretion from prostate cancer cells, by activating the JAK2/STAT3 pathway. PEc secretion leads to tumor progression and metastases acting in an autocrine and/or paracrine manner and it mobilizes MSC towards the tumor, prior to repair

Text mining of the figure suggests these Homo sapiens genes: GHR, JAK2, STAT3, IGF1
